Regulated entity: NEMF
Type: protein
Organism: Homo sapiens
Identifier: O60524
Protein name: Ribosome quality control complex subunit NEMF

Curated causal relations that act on it:
1. MECP2 (Methyl-CpG-binding protein 2) up-regulates the activity of NEMF by binding.
  Evidence (PMID 21070191; Mus musculus, brain): MeCP2 interacts directly with Prpf3 and Sdccag1 MeCP2's association with Prpf3, a major component of the spliceosome, supports MeCP2 as having a role in modulating mRNA splicing Notably, Mecp2308/Y mice, which produce a truncated form of MeCP2 and reproduce many of the classical features of RTT [43], have been shown to have multiple genes that are abnormally spliced in the brain [23]. This suggests the C-terminal portion of MeCP2, which we have identified as the putative Sdccag1 interaction domain, plays a critical role in regulating alternative splicing.